Organism: Clostridium botulinum (strain Hall / ATCC 3502 / NCTC 13319 / Type A)

Member: 7-cyano-7-deazaguanine synthase, gene queC (CBO1557), UniProt A5I232, EC 6.3.4.20
  7-carboxy-7-carbaguanine + NH4(+) + 2 ATP => 7-cyano-7-carbaguanine + 2 AMP + 2 diphosphate + 2 H(+) [RHEA:27982]
  7-carboxy-7-carbaguanine + ATP + H(+) => 7-carboxyadenylyl-7-carbaguanine + diphosphate [RHEA:85175]
  7-carboxyadenylyl-7-carbaguanine + NH4(+) => 7-amido-7-carbaguanine + AMP + 2 H(+) [RHEA:85179]
  7-amido-7-carbaguanine + ATP => 7-iminomethyladenylyl-7-carbaguanine + diphosphate [RHEA:85183]
  7-iminomethyladenylyl-7-carbaguanine => 7-cyano-7-carbaguanine + AMP + H(+) [RHEA:85187]
  Cofactors: Zn(2+)
  Function: Catalyzes the ATP-dependent conversion of 7-carboxy-7-deazaguanine (CDG) to 7-cyano-7-deazaguanine (preQ(0)).
  Evidence for the pathway: by sequence model

Pathway: 7-cyano-7-deazaguanine biosynthesis (purine metabolism) in Clostridium botulinum (strain Hall / ATCC 3502 / NCTC 13319 / Type A).
